Steroid degradation in Mycobacterium tuberculosis (strain CDC 1551 / Oshkosh)

Class: Lipid metabolism

Member: 3-alpha-(or 20-beta)-hydroxysteroid dehydrogenase, gene fabG3 (MT2058), UniProt P9WGT0, EC 1.1.1.53
  androstan-3alpha,17beta-diol + NAD(+) = 17beta-hydroxyandrostanone + NADH + H(+) [RHEA:22400]
  Evidence for the pathway: by similarity
